Dietary Sources of Tryptophan and Main Pathways of Tryptophan Degradation (a) Tryptophan, an essential amino acid, is commonly acquired from dietary sources such as turkey, eggs, cheese, tofu, seeds, and fish
Molecular mechanisms and therapeutic significance of Tryptophan Metabolism and signaling in cancer. Jing Yan, et al. Mol Cancer. 2024;23(NA). PMC11523861, F1

Dietary Sources of Tryptophan and Main Pathways of Tryptophan Degradation (a) Tryptophan, an essential amino acid, is commonly acquired from dietary sources such as turkey, eggs, cheese, tofu, seeds, and fish. After ingestion, tryptophan is absorbed in the gut and enters the bloodstream for use in various metabolic processes. Besides protein synthesis, tryptophan undergoes three main catabolic pathways: the serotonin pathway, the kynurenine pathway, and the indole pathway. b In the kynurenine pathway, tryptophan is first converted into N-formyl-L-kynurenine by the enzymes indoleamine 2,3-dioxygenase (IDO) or tryptophan 2,3-dioxygenase (TDO), which is then broken down into several metabolites, including kynurenine, leading to the production of nicotinamide adenine dinucleotide (NAD+). c In the serotonin pathway, tryptophan is converted into serotonin via the enzyme tryptophan hydroxylase (TPH), followed by conversion to 5-hydroxytryptophan (5-HTP) and then to serotonin. Serotonin can further be converted into melatonin. d In the indole pathway, intestinal microbiota metabolizes tryptophan into various indole derivatives such as indole-3-acetic acid (IAA), indole-3-propionic acid (IPA), and indole-3-aldehyde (IAld)

Candidate Homo sapiens genes, from OCR of the figure and alias matching: AFMID, KMO, KYNU, HAAO, QPRT, AANAT, ASMT
